# human milk oligosaccharide degradation locus of Lactobacillus casei (PUL0196)

Experimentally studied polysaccharide utilization locus (dbCAN-PUL).
Substrate: human milk oligosaccharide
Direction: degradation
Organism: Lactobacillus casei
Genome: NC_010999.1, 288852-300044
Loci: LCABL_RS01420-LCABL_RS01465
Evidence: enzyme activity assay
PMID: 26546429
CAZyme families: CE9,GH20,GH35
Paper: The Extracellular Wall-Bound beta-N-Acetylglucosaminidase from Lactobacillus casei Is Involved in the Metabolism of the Human Milk Oligosaccharide Lacto-N-Triose. 26546429, Appl Environ Microbiol. 2015 Nov 6;82(2):570-7. doi: 10.1128/AEM.02888-15. Print 2016 Jan 15.

Human milk oligosaccharides (HMOs) are considered to play a key role in establishing and maintaining the infant gut microbiota. Lacto-N-triose forms part of both type 1 and type 2 HMOs and also of the glycan moieties of glycoproteins. Upstream of the previously characterized gene cluster involved in lacto-N-biose and galacto-N-biose metabolism from Lactobacillus casei BL23, there are two genes, bnaG and manA, encoding a beta-N-acetylglucosaminidase precursor and a mannose-6-phosphate isomerase, respectively. In this work, we show that L. casei is able to grow in the presence of lacto-N-triose as a carbon source. Inactivation of bnaG abolished the growth of L. casei on this oligosaccharide, demonstrating that BnaG is involved in its metabolism. Interestingly, whole cells of a bnaG mutant were totally devoid of beta-N-acetylglucosaminidase activity, suggesting that BnaG is an extracellular wall-attached enzyme. In addition to hydrolyzing lacto-N-triose into N-acetylglucosamine and lactose, the purified BnaG enzyme also catalyzed the hydrolysis of 3'-N-acetylglucosaminyl-mannose and 3'-N-acetylgalactosaminyl-galactose. L. casei can be cultured in the presence of 3'-N-acetylglucosaminyl-mannose as a carbon source, but, curiously, the bnaG mutant strain was not impaired in its utilization. These results indicate that the assimilation of 3'-N-acetylglucosaminyl-mannose is independent of BnaG. Enzyme activity and growth analysis with a manA-knockout mutant showed that ManA is involved in the utilization of the mannose moiety of 3'-N-acetylglucosaminyl-mannose. Here we describe the physiological role of a beta-N-acetylglucosaminidase in lactobacilli, and it supports the metabolic adaptation of L. casei to the N-acetylglucosaminide-rich gut niche.

Genes in order:

LCABL_RS01420, 1-1710 (+): CAZyme, GH20
LCABL_RS01425 (manA), 2091-3110 (+): mannose-6-phosphate isomerase, class I
LCABL_RS01430, 3472-4188 (+): transcription factor, GntR,DBD-SUPERFAMILY + 0043758
LCABL_RS01435, 4257-5438 (+): signal transduction protein, SIS,SIS
LCABL_RS01440 (nagA), 5497-6657 (+): CAZyme, CE9
LCABL_RS01445, 6757-8553 (+): CAZyme, GH35
LCABL_RS01450, 8556-9038 (+): transporter, TC 4.A.6.1.18
LCABL_RS01455, 9051-9968 (+): transporter, TC 4.A.6.1.18
LCABL_RS01460, 9955-10776 (+): transporter, TC 4.A.6.1.18
LCABL_RS01465, 10813-11193 (+): transporter, TC 4.A.6.1.18